PathWhiz transport with no transporter recorded (Drosophila melanogaster)

α-Linolenic acid: Extracellular Space => Cytoplasm
Linoleic acid: Extracellular Space => Cytoplasm
L-Palmitoylcarnitine: Cytoplasm => Mitochondrial Matrix
Ammonia: Cytoplasm => Mitochondrial Matrix
β-Alanine: Extracellular Space => Cytoplasm
Biotin: Extracellular Space => Cytoplasm
Biocytin: Cytoplasm => Extracellular Space
Hydrogen peroxide: Extracellular Space => Blood Vessel
Tetrahydrofolic acid: Cytoplasm => Mitochondrion
Malic acid: Cytosol => Mitochondrial Intermembrane Space
Oxalacetic acid: Mitochondrial Intermembrane Space => Cytosol
Pyridoxal: Extracellular Space => Cytosol
Pyridoxamine: Extracellular Space => Cytosol
Coproporphyrinogen III: Cytosol => Mitochondrion
Heme: Mitochondrion => Cytosol
Protoporphyrin IX: Mitochondrial Inner Membrane <= Mitochondrial Matrix
Adenosine triphosphate: Mitochondrial Outer Membrane => Cytosol
Adenosine diphosphate: Cytosol => Mitochondrial Outer Membrane
Glycerol 3-phosphate: Mitochondrial Intermembrane Space => Cytosol
Dihydroxyacetone phosphate: Mitochondrial Intermembrane Space => Cytosol
Phosphate: Cytosol => Mitochondrial Outer Membrane
L-Threonine: Extracellular Space => Cytosol
2-Ketobutyric acid: Cytosol => Mitochondrion
DHAP(18:0e): Peroxisome => Endoplasmic Reticulum
Caproic acid: Cytosol => Mitochondrial Matrix
L-Glutamine: Cytosol => Mitochondrial Matrix
11b-Hydroxyandrost-4-ene-3,17-dione: Mitochondrial Inner Membrane => Endoplasmic Reticulum Membrane
1,2-Diacyl-sn-glycerol 3-phosphate: Mitochondrial Outer Membrane => Mitochondrial Inner Membrane (Diffusion)
PA(16:0/16:0): Mitochondrial Outer Membrane => Mitochondrial Inner Membrane
1-Acyl-sn-glycerol 3-phosphate : Mitochondrial Outer Membrane => Endoplasmic Reticulum Membrane (Diffusion)
LysoPA(16:0/0:0): Mitochondrial Outer Membrane => Endoplasmic Reticulum Membrane
LysoPA(14:0/0:0): Mitochondrial Outer Membrane => Endoplasmic Reticulum Membrane
LysoPA(14:1(9Z)/0:0): Mitochondrial Outer Membrane => Endoplasmic Reticulum Membrane
LysoPA(15:0/0:0): Mitochondrial Outer Membrane => Endoplasmic Reticulum Membrane
LysoPA(16:1(9Z)/0:0): Mitochondrial Outer Membrane => Endoplasmic Reticulum Membrane
LysoPA(18:0/0:0): Mitochondrial Outer Membrane => Endoplasmic Reticulum Membrane
LysoPA(18:1(9Z)/0:0): Mitochondrial Outer Membrane => Endoplasmic Reticulum Membrane
LysoPA(18:1(11Z)/0:0): Mitochondrial Outer Membrane => Endoplasmic Reticulum Membrane
LysoPA(18:2(9Z,12Z)/0:0): Mitochondrial Outer Membrane => Endoplasmic Reticulum Membrane
LysoPA(18:4(6Z,9Z,12Z,15Z)/0:0): Mitochondrial Outer Membrane => Endoplasmic Reticulum Membrane
LysoPA(20:0/0:0): Mitochondrial Outer Membrane => Endoplasmic Reticulum Membrane
LysoPA(20:4(5Z,8Z,11Z,14Z)/0:0): Mitochondrial Outer Membrane => Endoplasmic Reticulum Membrane
LysoPA(22:0/0:0): Mitochondrial Outer Membrane => Endoplasmic Reticulum Membrane
PA(14:0/14:0): Mitochondrial Outer Membrane => Mitochondrial Inner Membrane
PA(14:0/14:1(9Z)): Mitochondrial Outer Membrane => Mitochondrial Inner Membrane
PA(14:0/15:0): Mitochondrial Outer Membrane => Mitochondrial Inner Membrane
PA(14:0/16:0): Mitochondrial Outer Membrane => Mitochondrial Inner Membrane
PA(14:0/16:1(9Z)): Mitochondrial Outer Membrane => Mitochondrial Inner Membrane
PA(14:0/18:0): Mitochondrial Outer Membrane => Mitochondrial Inner Membrane
PA(14:0/18:1(9Z)): Mitochondrial Outer Membrane => Mitochondrial Inner Membrane
PA(14:0/18:1(11Z)): Mitochondrial Outer Membrane => Mitochondrial Inner Membrane
PA(14:0/18:2(9Z,12Z)): Mitochondrial Outer Membrane => Mitochondrial Inner Membrane
PA(14:0/18:3(9Z,12Z,15Z)): Mitochondrial Outer Membrane => Mitochondrial Inner Membrane
PA(14:0/20:0): Mitochondrial Outer Membrane => Mitochondrial Inner Membrane
PA(14:0/20:1(11Z)): Mitochondrial Outer Membrane => Mitochondrial Inner Membrane
PA(14:0/20:4(5Z,8Z,11Z,14Z)): Mitochondrial Outer Membrane => Mitochondrial Inner Membrane
PA(14:0/20:4(8Z,11Z,14Z,17Z)): Mitochondrial Outer Membrane => Mitochondrial Inner Membrane
PA(14:0/22:0): Mitochondrial Outer Membrane => Mitochondrial Inner Membrane
PA(14:0/22:1(13Z)): Mitochondrial Outer Membrane => Mitochondrial Inner Membrane
PA(14:1(9Z)/14:1(9Z)): Mitochondrial Outer Membrane => Mitochondrial Inner Membrane
PA(14:1(9Z)/15:0): Mitochondrial Outer Membrane => Mitochondrial Inner Membrane
PA(14:1(9Z)/16:0): Mitochondrial Outer Membrane => Mitochondrial Inner Membrane
PA(14:1(9Z)/16:1(9Z)): Mitochondrial Outer Membrane => Mitochondrial Inner Membrane
PA(14:1(9Z)/18:0): Mitochondrial Outer Membrane => Mitochondrial Inner Membrane
PA(14:1(9Z)/18:1(9Z)): Mitochondrial Outer Membrane => Mitochondrial Inner Membrane
PA(14:1(9Z)/18:1(11Z)): Mitochondrial Outer Membrane => Mitochondrial Inner Membrane
PA(14:1(9Z)/18:2(9Z,12Z)): Mitochondrial Outer Membrane => Mitochondrial Inner Membrane
PA(14:1(9Z)/18:3(9Z,12Z,15Z)): Mitochondrial Outer Membrane => Mitochondrial Inner Membrane
PA(14:1(9Z)/20:0): Mitochondrial Outer Membrane => Mitochondrial Inner Membrane
PA(14:1(9Z)/20:1(11Z)): Mitochondrial Outer Membrane => Mitochondrial Inner Membrane
PA(14:1(9Z)/20:4(5Z,8Z,11Z,14Z)): Mitochondrial Outer Membrane => Mitochondrial Inner Membrane
PA(14:1(9Z)/20:4(8Z,11Z,14Z,17Z)): Mitochondrial Outer Membrane => Mitochondrial Inner Membrane
PA(14:1(9Z)/22:0): Mitochondrial Outer Membrane => Mitochondrial Inner Membrane
PA(14:1(9Z)/22:1(13Z)): Mitochondrial Outer Membrane => Mitochondrial Inner Membrane
PA(15:0/15:0): Mitochondrial Outer Membrane => Mitochondrial Inner Membrane
PA(15:0/16:0): Mitochondrial Outer Membrane => Mitochondrial Inner Membrane
PA(15:0/16:1(9Z)): Mitochondrial Outer Membrane => Mitochondrial Inner Membrane
PA(15:0/18:0): Mitochondrial Outer Membrane => Mitochondrial Inner Membrane
PA(15:0/18:1(9Z)): Mitochondrial Outer Membrane => Mitochondrial Inner Membrane
PA(15:0/18:1(11Z)): Mitochondrial Outer Membrane => Mitochondrial Inner Membrane
PA(15:0/18:2(9Z,12Z)): Mitochondrial Outer Membrane => Mitochondrial Inner Membrane
PA(15:0/18:3(9Z,12Z,15Z)): Mitochondrial Outer Membrane => Mitochondrial Inner Membrane
PA(15:0/20:0): Mitochondrial Outer Membrane => Mitochondrial Inner Membrane
PA(15:0/20:1(11Z)): Mitochondrial Outer Membrane => Mitochondrial Inner Membrane
PA(15:0/20:4(5Z,8Z,11Z,14Z)): Mitochondrial Outer Membrane => Mitochondrial Inner Membrane
PA(15:0/20:4(8Z,11Z,14Z,17Z)): Mitochondrial Outer Membrane => Mitochondrial Inner Membrane
PA(15:0/22:0): Mitochondrial Outer Membrane => Mitochondrial Inner Membrane
PA(15:0/22:1(13Z)): Mitochondrial Outer Membrane => Mitochondrial Inner Membrane
PA(16:0/16:1(9Z)): Mitochondrial Outer Membrane => Mitochondrial Inner Membrane
PA(16:0/18:0): Mitochondrial Outer Membrane => Mitochondrial Inner Membrane
PA(16:0/18:1(9Z)): Mitochondrial Outer Membrane => Mitochondrial Inner Membrane
PA(16:0/18:1(11Z)): Mitochondrial Outer Membrane => Mitochondrial Inner Membrane
PA(16:0/18:2(9Z,12Z)): Mitochondrial Outer Membrane => Mitochondrial Inner Membrane
PA(16:0/18:3(9Z,12Z,15Z)): Mitochondrial Outer Membrane => Mitochondrial Inner Membrane
PA(16:0/20:0): Mitochondrial Outer Membrane => Mitochondrial Inner Membrane
PA(16:0/20:1(11Z)): Mitochondrial Outer Membrane => Mitochondrial Inner Membrane
PA(16:0/20:4(5Z,8Z,11Z,14Z)): Mitochondrial Outer Membrane => Mitochondrial Inner Membrane
PA(16:0/20:4(8Z,11Z,14Z,17Z)): Mitochondrial Outer Membrane => Mitochondrial Inner Membrane